One subsystem of iCBG21FR (BioModels MODEL2102050001), a genome-scale metabolic model of Corynebacterium glutamicum ATCC 13032: 18 reactions and 16 genes.

1. 4 hydroxybenzoate NADPHoxygen oxidoreductase  3 hydroxylating, EC 1.14.13.33, 1.14.13.2
   4-Hydroxybenzoate + H+ + O2 + NADPH → 3,4-Dihydroxybenzoate + H2O + NADP+  (cytosol)
   Genes: lcl_NC_006958_1_prot_WP_011265680_1_1044
   Rhea 19480, 19479; KEGG R01298; MetaNetX MNXR95009

2. Protocatechuate 3 4 dioxygenase, EC 1.13.11.3
   3,4-Dihydroxybenzoate + O2 → Cis,cis-Butadiene-1,2,4-tricarboxylate + 2 H+  (cytosol)
   Genes: lcl_NC_006958_1_prot_WP_003859237_1_2281 and lcl_NC_006958_1_prot_WP_004567634_1_2280
   Rhea 10087, 10085; KEGG R01631; MetaNetX MNXR102399

3. 3 carboxy cis cis muconate cycloisomerase, EC 5.5.1.2
   Cis,cis-Butadiene-1,2,4-tricarboxylate + H+ → 4-Carboxymuconolactone  (cytosol)
   Genes: lcl_NC_006958_1_prot_WP_080558834_1_1942

4. 4-CARBOXYMUCONOLACTONE-DECARBOXYLASE-RXN, EC 4.1.1.44
   4-Carboxymuconolactone + H+ → 5-Oxo-4,5-dihydrofuran-2-acetate + CO2  (cytosol)
   Genes: lcl_NC_006958_1_prot_WP_003859243_1_2278

5. Mucolactone isomerase, EC 5.3.3.4
   Mucolactone ⇌ 5-Oxo-4,5-dihydrofuran-2-acetate  (cytosol)
   Genes: lcl_NC_006958_1_prot_WP_003859234_1_2283
   Rhea 31126, 31125; KEGG R04260; MetaNetX MNXR101766

6. 3-oxoadipate enol-lactone hydrolase, EC 3.1.1.24
   5-Oxo-4,5-dihydrofuran-2-acetate + H2O → 3-Oxoadipate + H+  (cytosol)
   Genes: lcl_NC_006958_1_prot_WP_011015088_1_2276
   Rhea 10186, 10187; KEGG R02991; MetaNetX MNXR102247

7. Alcohol dehydrogenase (glycerol), EC 1.1.1.72, 1.1.1.21
   NADH + D-Glyceraldehyde + H+ ⇌ NAD+ + Glycerol  (cytosol)
   Genes: lcl_NC_006958_1_prot_WP_011015597_1_2920
   Rhea 30030, 30029; KEGG R01036; MetaNetX MNXR95709

8. Alcohol dehydrogenase (butanol), EC 1.1.1.-
   Butanol + NAD+ ⇌ NADH + H+ + Butanal  (cytosol)
   Genes: lcl_NC_006958_1_prot_WP_011015597_1_2920
   Rhea 33199, 33200; KEGG R03544; MetaNetX MNXR95728

9. Aldose reductase (acetol)
   Acetol + H+ + NADPH → (S)-Propane-1,2-diol + NADP+  (cytosol)
   Genes: lcl_NC_006958_1_prot_WP_011015597_1_2920
   MetaNetX MNXR95789

10. Benzoate 1,2-dioxygenase, EC 1.14.12.10
   NADH + H+ + O2 + Benzoate → NAD+ + Cis-1,2-Dihydroxycyclohexa-3,5-diene-1-carboxylate  (cytosol)
   Genes: lcl_NC_006958_1_prot_WP_011015095_1_2287 or (lcl_NC_006958_1_prot_WP_003859226_1_2288 and lcl_NC_006958_1_prot_WP_011015095_1_2287) or (lcl_NC_006958_1_prot_WP_003859226_1_2288 and lcl_NC_006958_1_prot_WP_011015094_1_2286 and lcl_NC_006958_1_prot_WP_011015095_1_2287)
   Rhea 12636, 12635; KEGG R05621; MetaNetX MNXR96359

11. 1,2-dihydrodihydroxybenzoate dehydrogenase, EC 1.3.1.25
   NAD+ + Cis-1,2-Dihydroxycyclohexa-3,5-diene-1-carboxylate → NADH + Catechol + CO2  (cytosol)
   Genes: lcl_NC_006958_1_prot_WP_011015096_1_2289
   Rhea 11563, 11561; KEGG R00813; MetaNetX MNXR96366

12. Catechol 1,2-dioxygenase;, EC 1.13.11.1
   Catechol + O2 → 2 H+ + Cis,cis-Muconate  (cytosol)
   Genes: lcl_NC_006958_1_prot_WP_011015093_1_2285
   Rhea 23854, 23855; KEGG R00817; MetaNetX MNXR96458

13. Muconate cycloisomerase, EC 5.5.1.1
   Cis,cis-Muconate + H+ ⇌ Mucolactone  (cytosol)
   Genes: lcl_NC_006958_1_prot_WP_011015092_1_2284
   Rhea 10640, 10643; KEGG R03959; MetaNetX MNXR101764

14. Choline dehydrogenase, EC 1.1.1.1, 1.1.1.-
   NAD+ + Choline → NADH + Betaine aldehyde + H+  (cytosol)
   Genes: lcl_NC_006958_1_prot_WP_011014164_1_1124
   Rhea 33054, 33053; KEGG R08557; MetaNetX MNXR96697

15. Alcohol dehydrogenase  reverse rxn  acetaldehyde   ethanol, EC 1.1.1.1, 1.1.1.71
   NADH + Acetaldehyde + H+ → NAD+ + Ethanol  (cytosol)
   Genes: lcl_NC_006958_1_prot_WP_011014164_1_1124 or lcl_NC_006958_1_prot_WP_011015397_1_2680
   Rhea 25292, 25293; KEGG R00754; MetaNetX MNXR95725

16. Alcohol dehydrogenase (ethanol), EC 1.1.1.1, 1.1.1.71
   Ethanol + NAD+ ⇌ NADH + H+ + Acetaldehyde  (cytosol)
   Genes: lcl_NC_006958_1_prot_WP_011014164_1_1124 or lcl_NC_006958_1_prot_WP_011015397_1_2680 or lcl_NC_006958_1_prot_WP_011015597_1_2920
   Rhea 25292, 25293; KEGG R00754; MetaNetX MNXR95725

17. ALCD3
   1-Propanol + NAD+ ⇌ NADH + H+ + Propanal  (cytosol)
   Genes: lcl_NC_006958_1_prot_WP_011015597_1_2920

18. Alcohol dehydrogenase Propanal, EC 1.1.1.51, 1.1.1.2, 1.1.1.1, 1.1.1.202, 1.1.1.21
   NADH + H+ + Propanal ⇌ 1-Propanol + NAD+  (cytosol)
   Genes: lcl_NC_006958_1_prot_WP_011015597_1_2920
   KEGG R02377; MetaNetX MNXR95727

Subsystem: G cgb01220